Possible Homo sapiens genes, matched automatically to the figure's text: GHSR, PTAFR, GIPR, MLNR, FSHR, LPA, APELA, SCTR, TRPV1, PTGFR, LEP, LEPR, TACR2, PRL

Caption: The neuroactive ligand–receptor interaction pathway. The red rectangles were represented the components regulated by the DEGs that enriched in AD
Paper: Integrated analysis and network pharmacology approaches to explore key genes of Xingnaojing for treatment of Alzheimer's disease. Meixia Wang, et al. Brain Behav. 2020 Jun;10(6):e01610. PMC7303382, F8
Pathway figure: Neuroactive ligand–receptor interaction pathway
